Pathway figure: MicroRNA miR-150 modulates the expression of GAB1 and FOXP1 that are involved in BCR-signaling pathway in CLL B cells
Paper: miR-150 influences B-cell receptor signaling in chronic lymphocytic leukemia by regulating expression of GAB1 and FOXP1. Marek Mraz, et al. Blood. 2014 Jul 3;124(1):84-95. PMC4125356, F7
Candidate Homo sapiens genes, from OCR of the figure and alias matching: BCR, CD22, CD19, LYN, BLNK, PLCG2, GAB1, SYK, FOXP1
